Candidate Homo sapiens genes, from OCR of the figure and alias matching: KIF18A, PTEN, MMP2, MMP9

Caption: KIF18A can mediate PTEN, activate the PI3K/Akt signaling pathway, and promote the migration and invasion of CRC cells.
Paper: KIF18A improves migration and invasion of colorectal cancer (CRC) cells through inhibiting PTEN signaling. Yuan Liu, et al. Aging (Albany NY). 2023 Sep 15;15(17):9182-9192. PMC10522371, F7
Pathway figure: KIF18A improves migration and invasion of colorectal cancer (CRC) cells through inhibiting PTEN signaling
